1,2,3,4,8,9,10,10a-octahydro-7bH-cyclopenta(b)(1,4)diazepino(6,7,1hj)indole
Rattus norvegicus, Comparative Toxicogenomics Database, MeSH C501656

Interactions in context:
- HTR2C gene SNP results in decreased susceptibility to 1,2,3,4,8,9,10,10a-octahydro-7bH-cyclopenta(b)(1,4)diazepino(6,7,1hj)indole (PMID 24618688)
